Water
Oncorhynchus mykiss, Comparative Toxicogenomics Database, MeSH D014867

Effects on cell and tissue processes:
- Chlorpyrifos inhibits the reaction [[Water co-treated with Salts] results in increased negative regulation of thyroid hormone generation], in Serum (PMID 29304407)
- Chlorpyrifos inhibits the reaction [[[Water co-treated with Salts] results in increased negative regulation of thyroid hormone generation] which results in decreased secretion of Thyroxine], in Serum (PMID 29304407)
- [Water co-treated with Salts] results in increased negative regulation of thyroid hormone generation, in Serum (PMID 29304407)
- [[Water co-treated with Salts] results in increased negative regulation of thyroid hormone generation] which results in decreased secretion of Thyroxine, in Serum (PMID 29304407)
- [Water co-treated with Salts] results in decreased response to toxic substance, in Body Regions (PMID 29304407)
- [[Water co-treated with Salts] results in decreased response to toxic substance] which results in decreased susceptibility to Chlorpyrifos, in Body Regions (PMID 29304407)
